REPIN1: innate immunity interactions
Curated in InnateDB. Organism: Homo sapiens.

- BMI1 physically associates with REPIN1 (physical association). coimmunoprecipitation, epithelial cell, prostate gland, PMID 24457600
- RNF2 (RING1B) physically associates with REPIN1 (physical association). anti bait coimmunoprecipitation, epithelial cell, prostate gland, PMID 24457600
- SUZ12 physically associates with REPIN1 (physical association). anti bait coimmunoprecipitation, epithelial cell, prostate gland, PMID 24457600